Pathway: NAD(+) biosynthesis
Organism: Salmonella paratyphi B (strain ATCC BAA-1250 / SPB7)

Class: Cofactor biosynthesis

Sub-pathway: nicotinate D-ribonucleotide from nicotinate
Step 1 of 1: Nicotinate phosphoribosyltransferase, gene pncB (SPAB_02503), UniProt A9N6Y6, EC 6.3.4.21
  5-phospho-alpha-D-ribose 1-diphosphate + nicotinate + ATP + H2O = nicotinate beta-D-ribonucleotide + ADP + phosphate + diphosphate [RHEA:36163]
  Function: Catalyzes the synthesis of beta-nicotinate D-ribonucleotide from nicotinate and 5-phospho-D-ribose 1-phosphate at the expense of ATP.
  Evidence for the pathway: by sequence model

Sub-pathway: deamido-NAD(+) from nicotinate D-ribonucleotide
Step 1 of 1: Probable nicotinate-nucleotide adenylyltransferase, gene nadD (SPAB_02905), UniProt A9MUK6, EC 2.7.7.18
  nicotinate beta-D-ribonucleotide + ATP + H(+) = deamido-NAD(+) + diphosphate [RHEA:22860]
  Evidence for the pathway: by sequence model

Sub-pathway: NAD(+) from deamido-NAD(+) (ammonia route)
Step 1 of 1: NH(3)-dependent NAD(+) synthetase, gene nadE (SPAB_02031), UniProt A9N269, EC 6.3.1.5
  deamido-NAD(+) + NH4(+) + ATP = AMP + diphosphate + NAD(+) + H(+) [RHEA:21188]
  Function: Catalyzes the ATP-dependent amidation of deamido-NAD to form NAD. Uses ammonia as a nitrogen source.
  Evidence for the pathway: by sequence model
